PCDHGA1
Organism: Homo sapiens
Protein name: Protocadherin gamma-A1

Receptors in cell-cell communication lists:
1. PCDHGA1 (Protocadherin gamma-A1): listed by CellChatDB v2, ConnectomeDB2025; PCDH signalling; cell-cell contact; inferred from the human pair; PMID 35253643, 32694982, 25171406